QDR2 (SGD:S000001383)
GO-CAM causal activity model. Organism: Saccharomyces cerevisiae S288C.

Annotated activities:
- QDR2 acts in potassium ion import across plasma membrane [mutant phenotype: PMID 17189489]
- QDR2 acts in copper ion export [mutant phenotype: PMID 23106982]
- QDR2 acts in transmembrane transport (input bleomycin) [mutant phenotype: PMID 15649438]
- QDR2 acts in transmembrane transport (input cisplatin) [mutant phenotype: PMID 15649438]
- QDR2 acts in transmembrane transport (input quinidine) [mutant phenotype: PMID 15215105]
- QDR2 has monoatomic cation transmembrane transporter activity [mutant phenotype: PMID 23106982]
- QDR2 has xenobiotic transmembrane transporter activity; input cisplatin [mutant phenotype: PMID 15649438]
- QDR2 has xenobiotic transmembrane transporter activity; input quinidine [mutant phenotype: PMID 15215105]
- QDR2 has xenobiotic transmembrane transporter activity; input bleomycin [mutant phenotype: PMID 15649438]
Other statements:
- QDR2 (located in cell periphery) [high throughput direct assay: PMID 26928762]
- QDR2 (located in plasma membrane) [direct assay: PMID 15215105]